PAMPs and DAMPs: Signal 0s that Spur Autophagy and Immunity
PAMPs and DAMPs: Signal 0s that Spur Autophagy and Immunity. Daolin Tang, et al. Immunol Rev. ;249(1):158-175. PMC3662247, Fig. 3

Common molecular regulators include gene products that affect both autophagy and apoptosis and the pathways that they influence. The process of apoptotic cell death is mediated by two central pathways: an extrinsic pathway involving cell surface receptors (the death receptor pathway), and an intrinsic pathway using mitochondria and the endoplasmic reticulum (the mitochondrial pathway). A third pathway is mediated by cytolytic T and NK cells delivering perforin/granzymes to promote apoptosis. CD95 (also called Fas or APO-1) induces apoptosis by forming a death-inducing signaling complex (DISC) at the receptor that contains FADD, caspase-8, and the caspase-8 regulator. Autophagy can degrade active caspase-8. The FLICE inhibitory protein (FLIP), a caspase-like molecule without proteolytic activity, protects cells from CD95-induced apoptosis. FLIP can suppress autophagy. The intrinsic mitochondrial pathway is activated by diverse apoptotic signals such as DNA damage, growth factor deprivation, and oxidative stress. Cytoplasmic translocation of mitochondrial proteins [such as cytochrome c (cyt c) and Smac/DIABLO] lead to activation of the caspase cascade and initiate apoptosis. A pivotal event in the mitochondrial pathway is mitochondrial outer membrane permeabilization (MOMP), which is mainly regulated by Bcl-2 family members. Some of the Bcl-2 family members (e.g. Bcl-2, and Bcl-XL) are anti-apoptotic, whereas others (e.g. Bax, tBid, Bad, Bim, PUMA, and Noxa) are pro-apoptotic. Mitophagy is a well established mechanism necessary for elimination of dysfunctional mitochondria and regulation of mitochondrial quality in yeast or mammalian cells associated with cytosolic mediators such as NIX, Atg32, optic atrophy 1 (OPA1), dynamin-related protein 1 (DRP1), unc-51-like kinase 1 (ULK1), Parkin, Pink1, voltage-dependent anion channel 1 (VDAC1), p62/Sequestosome 1 (SQSTM1), mitofusin 1, and mitofusin 2. Beclin 1, the mammalian orthologue of yeast Atg6, plays a central role in autophagy. It interacts with several cofactors (e.g. Atg14L, UVRAG, Bif-1, Rubicon, Ambra1, HMGB1, nPIST, VMP1, SLAM, IP3R, PINK, and Survivin) to regulate the formation of Beclin 1-PI3KC3 complexes, thereby inducing autophagy. In contrast, the BH3 domain of Beclin 1 is bound to and inhibited by Bcl-2 or Bcl-XL. This interaction can be disrupted by phosphorylation of Bcl-2 and Beclin 1, or ubiquitination of Beclin 1. Interestingly, caspase-mediated cleavage of Beclin 1 promotes cross-talk between apoptosis and autophagy. Although apoptosis-associated cleavage of Beclin 1 and Atg5 inactivates autophagy, the cleavage of Atg4D by caspase-3 generates a fragment with increased autophagic activity. In the presence of growth factors, growth factor receptor signaling activates PI3KC1 at the plasma membrane. PI3KC1 activates the downstream target AKT, leading to activation of mammalian target of rapamycin (mTOR) by inhibiting the tuberous sclerosis complex 1/2 (TSC1–TSC2), which results in inhibition of autophagy. Overexpression of the phosphatase and tensin homologue (PTEN) gene, by an inducible promoter, antagonizes PI3KC1 to induce autophagy. RAS has a dual effect on autophagy. When it activates PI3KC1, autophagy is inhibited, but when it selectively activates the RAF1–mitogen-activated protein kinase kinase (MEK)–extracellular signal-regulated kinase (ERK) cascade, autophagy is stimulated. AMPK monitors the energy status of the cell by sensing the AMP:ATP ratio. Several upstream kinases, including liver kinase B1 (LKB1, which is activated by energy depletion), calcium/calmodulin kinase kinase-β (CaMKKβ, which is activated by cytosolic Ca2+ levels), and TGFβ activated kinase-1 (TAK-1, which is also involved in IKK activation), can activate AMPK by phosphorylation. Activated AMPK promotes inhibition of mTOR kinase, which induces autophagy. NF-κB and p53 play a double role in regulating autophagy in a transcription dependent and/or independent fashion. In contrast, E2F1 and FOXO3 positively regulate autophagy in a transcription dependent fashion. Nuclear HMGB1 inhibits the p53-dependent transactivation from the Bax promoter. Accumulation of cytosolic HMGB1 sustains autophagy by liberating the Beclin 1 and PI3KC3 complexes. RAGE-induced autophagy is associated with decreased phosphorylation of mTOR and increased Beclin1-PI3KC3 interactions.

Automatic matches of the figure's words to Homo sapiens gene names (unchecked): TSC1, TSC2, PTEN, MTOR, FADD, PDK1, MDM2, RAF1, BID, PINK1, OPA1, VDAC1, ULK1, XIAP, CASP3, CASP9, APAF1, TRAF6, CDK1, AMBRA1, PI3, ATG4D, ATG5, UVRAG, VMP1, HMGB1, E2F1, ATG7, TIGAR, BAX, BNIP3, ATG12
